testosterone 17-sulfate(out) + 2 Na(+)(out) = testosterone 17-sulfate(in) + 2 Na(+)(in)
Rhea reaction RHEA:71375

Participants:
- testosterone 17-sulfate [testosterone sulfate(1−)] (outside): CHEBI:190489; formula C19H27O5S, charge -1; SMILES C[C@]12CC[C@H]3[C@@H](CCC4=CC(=O)CC[C@@]43C)[C@@H]1CC[C@@H]2OS(=O)(=O)[O-]
- 2 x Na(+) [sodium(1+)] (outside): CHEBI:29101; formula Na, charge 1; SMILES [Na+]
- testosterone 17-sulfate [testosterone sulfate(1−)] (inside): CHEBI:190489; formula C19H27O5S, charge -1; SMILES C[C@]12CC[C@H]3[C@@H](CCC4=CC(=O)CC[C@@]43C)[C@@H]1CC[C@@H]2OS(=O)(=O)[O-]
- 2 x Na(+) [sodium(1+)] (inside): CHEBI:29101; formula Na, charge 1; SMILES [Na+]
Reaction SMILES (left to right): [H][C@@]12CCC3=CC(=O)CC[C@]3(C)[C@@]1([H])CC[C@]1(C)[C@@H](OS(=O)(=O)[O-])CC[C@@]21[H].[Na+].[Na+]>>[H][C@@]12CCC3=CC(=O)CC[C@]3(C)[C@@]1([H])CC[C@]1(C)[C@@H](OS(=O)(=O)[O-])CC[C@@]21[H].[Na+].[Na+]
Status: approved, transport across a membrane, chemically balanced.

Enzymes curated in Swiss-Prot (4 proteins, 4 organisms):
- Homo sapiens (Human): SLC10A6, Sodium-dependent organic anion transporter (Q3KNW5; experimental; PMID:28951227)
- Bos taurus (Bovine): SLC10A6, Sodium-dependent organic anion transporter (A6QP84; by similarity)
- Mus musculus (Mouse): Slc10a6, Sodium-dependent organic anion transporter (Q9CXB2; by similarity)
- Rattus norvegicus (Rat): Slc10a6, Sodium-dependent organic anion transporter (Q70EX6; by similarity)

Literature: PMID:28951227
